Organism: Homo sapiens

Regulation collected from pathway and interaction resources:
1. CDK1 (Cyclin-dependent kinase 1) acts on [this gene product] [HPRD, HPRD-phos, PhosphoPoint, PhosphoSite, SIGNOR, iPTMnet, phosphoELM; PMID 1406653, 18669648, 18767875, 20068231]
2. PRKACA (cAMP-dependent protein kinase catalytic subunit alpha) acts on [this gene product] [HPRD, HPRD-phos, PhosphoPoint, PhosphoSite, SIGNOR, iPTMnet, phosphoELM; PMID 1406653, 18669648, 19218462]
3. BRAF (Serine/threonine-protein kinase B-raf) acts on [this gene product] [HPRD, PhosphoPoint; PMID 10854065, 11278445]
4. PLK1 (Serine/threonine-protein kinase PLK1) inhibits [this gene product] [PhosphoSite, RLIMS-P, SIGNOR, iPTMnet; PMID 14660640, 25329897]
5. BTRC (F-box/WD repeat-containing protein 1A) inhibits [this gene product] [SIGNOR; PMID 25329897]
6. GSK3B (Glycogen synthase kinase-3 beta) acts on [this gene product] [PhosphoNetworks, PhosphoPoint, PhosphoSite, phosphoELM; PMID 14660640]
7. Signalling regulators without a cited paper, each acts on [this gene product]: EGFR [PhosphoPoint]; PRKX, PRKY [HPRD, PhosphoSite, phosphoELM]
8. Signalling regulators without a cited paper, each activates [this gene product]: GNAI1 [Cui2007, Wang]
9. ESR1 (Estrogen receptor) regulates transcription of [this gene product] [HTRIdb, PAZAR, ReMap, DoRothEA confidence B; PMID 18414489]
10. ESR2 (Estrogen receptor beta) regulates transcription of [this gene product] [PAZAR; PMID 21235772]
11. hsa-miR-3121-3p targets the mRNA of [this gene product] [miRTarBase; PMID 33178761]
12. Phosphorylation at Ser484 by CDK1 [HPRD, KEA, PhosphoSite, SIGNOR, phosphoELM; PMID 1406653, 18669648, 18767875, 20068231]
13. Phosphorylation at Ser490 by PRKACA [HPRD, KEA, PhosphoSite, SIGNOR; PMID 1406653]
14. Phosphorylation at Ser499 by PRKACA [HPRD, KEA, PhosphoSite, SIGNOR; PMID 1406653, 18669648]
15. Phosphorylation at Ser525 by GSK3B [KEA, PhosphoNetworks, phosphoELM; PMID 14660640]; PLK1 [PhosphoSite, RLIMS-P, SIGNOR; PMID 25329897]
16. Phosphorylation at Ser548 by CDK1 [HPRD, PhosphoSite, phosphoELM]
17. Phosphorylation at Ser554 by PRKACA [HPRD, PhosphoSite, phosphoELM]; PRKX [HPRD, PhosphoSite, phosphoELM]; PRKY [HPRD, PhosphoSite, phosphoELM]
18. Phosphorylation at Ser563 by PRKACA [HPRD, PhosphoSite, phosphoELM]; PRKX [HPRD, PhosphoSite, phosphoELM]; PRKY [HPRD, PhosphoSite, phosphoELM]
19. Phosphorylation at Ser589 by GSK3B [PhosphoSite, phosphoELM]
20. Binding partners, no direction known: AFDN [HPRD, Lit-BM-17; PMID 12590145]; MEX3B [HPRD, SPIKE; PMID 16169070]; PFN2 [HPRD, SPIKE; PMID 16169070]; [this gene product] [HINT, HPRD; PMID 15141215, 18309292]

Intercellular roles and location: intracellular
NetPath pathways: Interleukin-5 (IL-5); Thyroid-stimulating hormone (TSH)
SignaLink pathways: Receptor tyrosine kinase

Target: RAP1GAP
Identifier: P47736
Protein name: Rap1 GTPase-activating protein 1